EC 3.2.2.5: NAD(+) glycohydrolase

Reaction catalysed:
- NAD(+) + H2O = ADP-D-ribose + nicotinamide + H(+)
Other names: ADP-ribosyl cyclase; beta-NAD(+) glycohydrolase; diphosphopyridine nucleosidase; DPNase; DPN hydrolase; NAD(+) nucleosidase; NADase; NAD glycohydrolase; NAD nucleosidase; nicotinamide adenine dinucleotide glycohydrolase; nicotinamide adenine dinucleotide nucleosidase
Comments:
- This enzyme catalyzes the hydrolysis of NAD(+), without associated ADP-ribosyl cyclase activity (unlike the metazoan enzyme EC 3.2.2.6, bifunctional ADP-ribosyl cyclase/cyclic ADP-ribose hydrolase).
- The enzyme from Group A streptococci has been implicated in the pathogenesis of diseases such as streptococcal toxic shock-like syndrome (STSS) and necrotizing fasciitis.
- The enzyme from the venom of the snake Agkistrodon acutus also catalyzes EC 3.6.1.5.
Class: Hydrolases (EC 3.-.-.-) > Glycosylases (EC 3.2.-.-) > Hydrolyzing N-glycosyl compounds (EC 3.2.2.-)
Rhea reactions: NAD(+) + H2O = ADP-D-ribose + nicotinamide + H(+) (RHEA:16301)

Swiss-Prot proteins (33 in 27 organisms):
- Acinetobacter baumannii (strain 532279): thsA (P0DW59)
- Aggregatibacter actinomycetemcomitans (Actinobacillus actinomycetemcomitans) (Haemophilus actinomycetemcomitans): cap12 (A0A5D0EMF2)
- Aspergillus fumigatus (strain ATCC MYA-4609 / CBS 101355 / FGSC A1100 / Af293) (Neosartorya fumigata): nadA (Q4WL81)
- Bacillus cereus (strain MSX-D12): thsA (J8G6Z1)
- Bacillus subtilis: BKP58_08510 (P0DXN8)
- Bos taurus (Bovine): SIRAL1 (Q5E977)
- Burkholderia cepacia (Pseudomonas cepacia): pycTIR (A0A0J5WTU0)
- Capnocytophaga granulosa (strain ATCC 51502 / DSM 11449 / JCM 8566 / LMG 16022 / NCTC 12948 / B0611): cap12 (A0A381HAP5)
- Cytobacillus dafuensis (Bacillus dafuensis): thsA (A0A5B8Z1N3)
- Danio rerio (Zebrafish) (Brachydanio rerio): siral1 (A0A8M9PFZ3)
- Enterococcus faecium (Streptococcus faecium): thsA (P0DW60)
- Flavobacterium daejeonense: cap12 (P0DUD9)
- Homo sapiens (Human): SIRAL1 (Q9BPY3), SIRAL2 (Q9NWS6)
- Lachnospiraceae bacterium (strain RUG226): cap12 (P0DUE0)
- Macaca fascicularis (Crab-eating macaque) (Cynomolgus monkey): SIRAL1 (Q4R836)
- Mus musculus (Mouse): Art2a (P17981), Art2b (O35975), Siral1 (Q8C569), Siral2 (Q91YN1)
- Mycobacterium bovis (strain BCG / Pasteur 1173P2): cpnT (A0A0H3MAA9)
- Mycobacterium tuberculosis (strain ATCC 25618 / H37Rv): cpnT (O05442)
- Neurospora crassa (strain ATCC 24698 / 74-OR23-1A / CBS 708.71 / DSM 1257 / FGSC 987): NCU07948 (Q7S936)
- Niabella drilacis (strain DSM 25811 / CCM 8410 / CCUG 62505 / LMG 26954 / E90): cap12 (A0A1G6LGU2)
- Pseudomonas aeruginosa: pycTIR (P0DV41)
- Pseudomonas aeruginosa (strain ATCC 15692 / DSM 22644 / CIP 104116 / JCM 14847 / LMG 12228 / 1C / PRS 101 / PAO1): tse6 (Q9I739)
- Rattus norvegicus (Rat): Art2a (P17982), Art2b (P20974), Siral1 (Q4QQT2)
- Rhodovulum sp. (strain MB263): pycTIR (A0A1V0HUU2)
- Sphingobacterium faecium (strain DSM 11690 / JCM 21820 / NBRC 15299 / NCIMB 13408 / KS 0470): cap12 (A0A2T5Y4G4)
- Streptococcus equi subsp. equi (strain 4047): thsA (C0MAL8)
- Xanthomonas perforans: pycTIR (P0DV29)
